Organism: Homo sapiens

Receptors in cell-cell communication lists:
ALK (ALK tyrosine kinase receptor): listed by CellTalkDB, ConnectomeDB2025, ICELLNET v2, LIANA consensus, NicheNet v2, connectomeDB2020; secreted ligand; PMID 26630010, 26418745, 34646012
LTK (Leukocyte tyrosine kinase receptor): listed by ConnectomeDB2025, ICELLNET v2, LIANA consensus, NicheNet v2, connectomeDB2020; secreted ligand; PMID 26630010, 34646012

Ligand: ALKAL1
Protein name: ALK and LTK ligand 1